Text mining of the figure suggests these Homo sapiens genes: JUN, PLAT, PLAU, PPARA, PRKCA, CHUK, CCL2, RELA, RXRA, BAX

Paper: PMC7369379
Pathway figure: C-P-T network of top 20 pathway
